# growth regulating estrogen receptor binding 1
KEGG ortholog K27477
Symbol: GREB1

Pathways
- Estrogen signaling pathway (map04915)

Genes in model organisms
- Homo sapiens (human): GREB1
- Mus musculus (house mouse): Greb1
- Rattus norvegicus (rat): Greb1
- Danio rerio (zebrafish): greb1

References
- Ghosh MG et al. PDZK1 and GREB1 are estrogen-regulated genes expressed in hormone-responsive breast cancer. Cancer Res 60:6367-75 (2000) PMID:11103799
